Organism: Rhodopseudomonas palustris (strain BisB5)

Sub-pathway: (S)-dihydroorotate from bicarbonate
Step 2 of 3: Aspartate carbamoyltransferase catalytic subunit, gene pyrB (RPD_3028), UniProt Q135I5, EC 2.1.3.2
  carbamoyl phosphate + L-aspartate = N-carbamoyl-L-aspartate + phosphate + H(+) [RHEA:20013]
  Function: Catalyzes the condensation of carbamoyl phosphate and aspartate to form carbamoyl aspartate and inorganic phosphate, the committed step in the de novo pyrimidine nucleotide biosynthesis pathway.
  Evidence for the pathway: by sequence model

Sub-pathway: orotate from (S)-dihydroorotate (quinone route)
Step 1 of 1: Dihydroorotate dehydrogenase (quinone), gene pyrD (RPD_0788), UniProt Q13D13, EC 1.3.5.2
  (S)-dihydroorotate + a quinone = orotate + a quinol [RHEA:30187]
  Cofactors: FMN
  Location: Cell membrane; Peripheral membrane protein
  Function: Catalyzes the conversion of dihydroorotate to orotate with quinone as electron acceptor.
  Evidence for the pathway: by sequence model

Sub-pathway: UMP from orotate
Step 1 of 2: Orotate phosphoribosyltransferase, gene pyrE (RPD_0955), UniProt Q13CJ6, EC 2.4.2.10
  orotidine 5'-phosphate + diphosphate = orotate + 5-phospho-alpha-D-ribose 1-diphosphate [RHEA:10380]
  Cofactors: Mg(2+)
  Function: Catalyzes the transfer of a ribosyl phosphate group from 5-phosphoribose 1-diphosphate to orotate, leading to the formation of orotidine monophosphate (OMP).
  Evidence for the pathway: by sequence model
Step 2 of 2: Orotidine 5'-phosphate decarboxylase, gene pyrF (RPD_0387), UniProt Q13E64, EC 4.1.1.23
  orotidine 5'-phosphate + H(+) = UMP + CO2 [RHEA:11596]
  Evidence for the pathway: by sequence model

Pathway: UMP biosynthesis via de novo pathway (pyrimidine metabolism) in Rhodopseudomonas palustris (strain BisB5).
